EC 1.13.11.57: gallate dioxygenase (BRENDA)
Reaction: gallate + O2 = (1E)-4-oxobut-1-ene-1,2,4-tricarboxylate
Class: Oxidoreductases > Acting on single donors with incorporation of molecular oxygen (oxygenases) > With incorporation of two atoms of oxygen
Synonyms: DesB, GA dioxygenase, GALA
BRENDA pathways: gallate degradation
MetaCyc pathways: gallate degradation I

Sugimoto, K.; Yamamoto, Y.; Antoni, S.; Senda, M.; Kasai, D.; Masai, E.; Fukuda, M.; Senda, T. Crystallization and preliminary crystallographic analysis of gallate dioxygenase DesB from Sphingobium sp. SYK-6 (2009), Acta Crystallogr. Sect. F, F65, 1171-1174.
Organisms: Sphingobium sp.
Protein: formerly Sphingomonas paucimobilis strain SYK-6
Substrates and products: gallate + O2 -> 4-oxalomesaconate
Subunits: homodimer (x-ray crystallography)
Molecular weight: 93800 Da (calculated from amino acid sequence)
Crystal structure: hanging drop vapor diffusion method, using 25% (w/v) PEG 8000, 0.1 M sodium acetate trihydrate, 0.1 M HEPES-NaOH pH 7.8, at 4°C
Cloning: expressed in Escherichia coli BL21(DE3) cells
Purification: POROS PI column chromatography and POROS HQ column chromatography
Names used: DesB

Kasai, D.; Masai, E.; Miyauchi, K.; Katayama, Y.; Fukuda, M. Characterization of the gallate dioxygenase gene: three distinct ring cleavage dioxygenases are involved in syringate degradation by Sphingomonas paucimobilis SYK-6 (2005), J. Bacteriol., 187, 5067-5074.
Organisms: Sphingomonas paucimobilis, Sphingomonas paucimobilis SYK-6
Protein: desB (Q5NTE5) [Sphingomonas paucimobilis, Sphingomonas paucimobilis SYK-6]
Substrates and products: gallate + O2 -> 4-oxalomesaconate [Sphingomonas paucimobilis, Sphingomonas paucimobilis SYK-6]; no activity with protocatechuate, 3-O-methylgallate, gentisate, 2,3-dihydroxybiphenyl, 4-methylcatechol, 2,3-dihydroxybenzoate, and methylgallate [Sphingomonas paucimobilis, Sphingomonas paucimobilis SYK-6]; pyrogallol + O2 -> ? [Sphingomonas paucimobilis, Sphingomonas paucimobilis SYK-6]
Metals and ions: Fe2+ (DesB requires Fe2+ for activity) [Sphingomonas paucimobilis]
Inhibitors (-): EDTA (complete inhibition at 0.5 mM, the oxygen consumption activity after EDTA treatment is completely recovered by addition of Fe2+ (119%)) [Sphingomonas paucimobilis]
KM: 0.0669 mM for gallate (in 50 mM GTA buffer (pH 8.5) consisting of 50 mM 3,3-dimethylglutarate, 50 mM Tris, and 50 mM 2-amino-2-methyl-1,3-propanediol, at 30°C) [Sphingomonas paucimobilis]
Function: physiological function (the enzyme is involved in syringate catabolism, the pathway involving DesB plays an especially important role in the growth of Sphingomonas paucimobilis SYK-6 on syringate, and DesB is involved in gallate degradation) [Sphingomonas paucimobilis]
Subunits: homodimer (2 * 45000, SDS-PAGE) [Sphingomonas paucimobilis]; homodimer (2 * 46843, calculated from amino acid sequence) [Sphingomonas paucimobilis]
Molecular weight: 45000 Da (2 * 45000, SDS-PAGE) [Sphingomonas paucimobilis]; 46843 Da (2 * 46843, calculated from amino acid sequence) [Sphingomonas paucimobilis]; 86000 Da (gel filtration) [Sphingomonas paucimobilis]
pH optimum: 8.5 [Sphingomonas paucimobilis]
pH range: 6-9 [Sphingomonas paucimobilis]
Temperature optimum: 30 °C [Sphingomonas paucimobilis]
Temperature range: 15-40 °C [Sphingomonas paucimobilis]
Cloning: expressed in Escherichia coli BL21(DE3) cells [Sphingomonas paucimobilis]
Purification: POROS polyethyleneimine column chromatography [Sphingomonas paucimobilis]
Names used: DesB [Sphingomonas paucimobilis]

Nogales, J.; Canales, A.; Jimenez-Barbero, J.; Garcia, J.L.; Diaz, E. Molecular characterization of the gallate dioxygenase from Pseudomonas putida KT2440. The prototype of a new subgroup of extradiol dioxygenases (2005), J. Biol. Chem., 280, 35382-35390.
Organisms: Pseudomonas putida, Pseudomonas putida KT 2240
Substrates and products: gallate + O2 -> 4-oxalomesaconate (the substrate specificity is very restricted toward gallate) [Pseudomonas putida, Pseudomonas putida KT 2240]; no activity with protocatechuate, catechol, resorcinolate, resorcinol, gentisate, hydroquinone, pyrogallol, methylgallate, or syringate [Pseudomonas putida, Pseudomonas putida KT 2240]
Metals and ions: Fe2+ (required for activity) [Pseudomonas putida]
Inhibitors (-): 2,2'-dipyridyl (2 mM 2,2'-dipyridyl, a specific Fe2+-chelator, abolishes the gallate dioxygenase activity completely) [Pseudomonas putida]; EDTA (complete inhibition at 1 mM, the activity is only fully recovered with Fe2+) [Pseudomonas putida]; H2O2 (hydrogen peroxide at 1 mM reduces the gallate dioxygenase activity to 15%, and the activity can be partially restored (50% activity of the untreated enzyme) upon addition of 10 mM ascorbate) [Pseudomonas putida]
KM: 0.144 mM for gallate (in 100 mM Tris-HCl, pH 7.0, at 30°C) [Pseudomonas putida]
Specific activity: 21.4 µmol/min/mg (crude extract, in 100 mM Tris-HCl, pH 7.0, at 30°C) [Pseudomonas putida]; 42.7 µmol/min/mg (after 2fold purification, in 100 mM Tris-HCl, pH 7.0, at 30°C) [Pseudomonas putida]
Function: physiological function (the GalA protein is the only dioxygenase involved in gallate cleavage in Pseudomonas putida KT2440) [Pseudomonas putida]
Expression: up-regulated (the expression of the galA gene is specifically induced by gallate) [Pseudomonas putida]
Subunits: homotrimer (3 * 47000, SDS-PAGE) [Pseudomonas putida]; homotrimer (3 * 47644, calculated from amino acid sequence) [Pseudomonas putida]
Molecular weight: 47000 Da (3 * 47000, SDS-PAGE) [Pseudomonas putida]; 47644 Da (3 * 47644, calculated from amino acid sequence) [Pseudomonas putida]; 132000 Da (molar mass obtained by sedimentation equilibrium) [Pseudomonas putida]
pH optimum: 7 [Pseudomonas putida]
pH range: 6-9 [Pseudomonas putida]
Cloning: expressed in Escherichia coli BL21(DE3) cells [Pseudomonas putida]
Purification: ultracentrifugation and phenyl-Sepharose column chromatography [Pseudomonas putida]
Names used: GALA [Pseudomonas putida]

Nogales, J.; Canales, A.; Jimenez-Barbero, J.; Serra, B.; Pingarron, J.M.; Garcia, J.L.; Diaz, E. Unravelling the gallic acid degradation pathway in bacteria: the gal cluster from Pseudomonas putida (2011), Mol. Microbiol., 79, 359-374.
Organisms: Pseudomonas putida, Pseudomonas putida KT 2240
Substrates and products: gallate + O2 -> (1E)-4-oxobut-1-ene-1,2,4-tricarboxylate (gallate is also namend gallic acid or 3,4,5-trihydroxybenzoic acid) [Pseudomonas putida, Pseudomonas putida KT 2240]
Molecular weight: 47700 Da (calculated from amino acid sequence) [Pseudomonas putida]
Names used: GA dioxygenase [Pseudomonas putida]; GALA [Pseudomonas putida]

Sugimoto, K.; Senda, M.; Kasai, D.; Fukuda, M.; Masai, E.; Senda, T. Molecular mechanism of strict substrate specificity of an extradiol dioxygenase, DesB, derived from Sphingobium sp. SYK-6 (2014), PLoS ONE, 9, e92249 .
Organisms: Sphingobium sp. SYK-6
Protein: G2IKE5
Substrates and products: 3,4,5-trihydroxybenzoate + O2 -> (1E)-4-oxobut-1-ene-1,2,4-tricarboxylate (DesB has strict substrate specificity for 3,4,5-trihydroxybenzoate (gallate). Biochemical and structural study show the substrate recognition and catalytic mechanisms of extradiol dioxygenase DesB. Mutational analysis reveals that His124 and His192 in the active site are essential to the catalytic reaction of the extradiol dioxygenase DesB. His124, which interacts with OH(4) of the bound gallate, seems to contribute to proper positioning of the substrate in the active site. His192, which is located close to OH (3) of the gallate, is likely to serve as the catalytic base. Glu377' interacts with OH(5) of the gallate and seems to play a critical role in the substrate specificity)
Metals and ions: Fe2+ (the catalytic reaction of the extradiol dioxygenase DesB requires the shift of the Fe(II) ion, leading to the bidentate coordination of the substrate to the Fe(II) ion)
pH optimum: 7.5 (assay at)
Temperature optimum: 30 °C (assay at)
Crystal structure: crystallographic analyses of DesB shows that gallate is recognized by several hydrogen bonds. Three groups of the hydrogen bonds recognize a substrate and place the substrate in a productive arrangement
Names used: DesB

Uchendu, S.N.; Rafalowski, A.; Cohn, E.F.; Davoren, L.W.; Taylor, E.A. Anaerobic protein purification and kinetic analysis via oxygen electrode for studying DesB dioxygenase activity and inhibition (2018), J. Vis. Exp., 140, 58307 .
Organisms: Sphingobium sp. SYK-6
Substrates and products: gallate + O2 -> (2E,4E)-4-(carboxymethylidene)-2-hydroxypent-2-enedioate
Metals and ions: Fe2+ (required)
Inhibitors (-): 4-nitrocatechol (36.6% inhibition when the inhibitor is present in 5fold excess over substrate)
Ki: 2.3 mM for 4-nitrocatechol (at pH 7.5, temperature not specified in the publication)
KM: 0.045 mM for gallate (at pH 7.5, temperature not specified in the publication)
kcat: 17.8 s-1 for gallate (at pH 7.5, temperature not specified in the publication)
kcat/KM: 398 mM-1 s-1 for gallate (at pH 7.5, temperature not specified in the publication)
Subunits: x * 49220, calculated from amino acid sequence
Cloning: expressed in Escherichia coli BL21(DE3) cells
Purification: amylose column chromatography
Names used: DesB

Uchendu, S.; Rafalowski, A.; Schick, D.; Cohn, E.; Hassan, B.; Taylor, E. Identifying metabolic pathway intermediates that modulate the gallate dioxygenase (DesB) from Sphingobium sp. strain SYK-6 (2021), Process Biochem., 102, 408-416 .
Organisms: Sphingobium sp. SYK-6
Protein: G2IKE5
Substrates and products: gallate + O2 -> (2E,4E)-4-(carboxymethylidene)-2-hydroxypent-2-enedioate
Inhibitors (-): 2-Methoxy-4-methylphenol (20.8% inhibition at 5 mM); 4-nitrocatechol (31.6% inhibition at 5 mM); protocatechuate (most potent inhibitor with mixed (competitive and non-competitive) inhibition profile, 49% inhibition at 5 mM); syringaldehyde (least potent inhibitor, 8.66% inhibition at 5 mM); syringate (16.3% inhibition at 5 mM); vanilliate (24.2% inhibition at 5 mM); Vanillin (11.3% inhibition at 5 mM)
Ki: 5.48 mM for protocatechuate (at pH 7.5, temperature not specified in the publication); 8.13 mM for vanilliate (at pH 7.5, temperature not specified in the publication); 13.3 mM for 4-nitrocatechol (at pH 7.5, temperature not specified in the publication)
KM: 0.123 mM for gallate (at pH 7.5, temperature not specified in the publication)
kcat: 316 s-1 for gallate (at pH 7.5, temperature not specified in the publication)
Subunits: x * 49220, calculated from amino acid sequence
Cloning: expressed in Escherichia coli BL21(DE3) cells
Purification: Sephadex G-25 gel filtration
Names used: DesB; gallate 3,4-dioxygenase